# FMN regulon

Organism: Pseudomonas putida KT2440
Source: RegPrecise 3
Regulator type: RNA regulatory element
Size: 1 genes in 1 operons
Method: comparative genomics reconstruction; positions are relative to the first gene's start codon

Regulated operons:
- ribB. Element: GGTCGGTCTTCAGGG... at -223 (score 111.7). Genes: ribB (PP0530): 3,4-dihydroxy-2-butanone 4-phosphate synthase.

Biological process: Riboflavin biosynthesis
Effector: Flavin mononucleotide
Regulator family: RF00050
Regulog: FMN - Pseudomonadaceae
